Pathway figure: Ion Exchange with TBA+ (B) Reductive Amination Reaction Pathway through Imine Intermediate
Paper: Hyaluronic
Acid-Functionalized Highly Porous Polymeric
Materials for Stem Cell Culture. Joshua D. Swindell, et al. Chem Mater. 2025 Jul 22;37(15). PMC12355691, F2

Caption: (A) Ion Exchange with TBA+ (B) Reductive Amination Reaction Pathway through Imine Intermediate
